MNXR164386: reaction in the MetaNetX namespace

Reaction: a reduced TorY protein (MNXM1089654) [side 1] = an oxidized TorY protein (MNXM1089868) [side 1] + e(-) (MNXM861) [side 2]
Not balanced or not checked. Transport between compartments.

The same reaction in each source database:
- MetaCyc RXN-19615: an oxidized TorY protein [outside] + E- [inside] => a reduced TorY protein [outside]
